Pathway figure: Myth of cobra venom cytotoxin: More than just direct cytolytic actions
Paper: The myth of cobra venom cytotoxin: More than just direct cytolytic actions. Jia Jin Hiu, et al. Toxicon X. 2022 Jun;14:100123. PMC9011113, F3
Candidate Homo sapiens genes, from OCR of the figure and alias matching: CASP3, FAS, NOX4, ATF2, ENG, HSP90AB1
Candidate Mus musculus genes, from OCR of the figure and alias matching: Fas, Fasl, Nox4, Eng, Hsp90ab1

Caption: A summary of the mechanistic actions of cobra venom cytotoxin (CTX) was created using BioRender.com. The basic hydrophobic loops of CTX interact with the phospholipid bilayer and destabilise cell membranes for cytolysis. Nevertheless, various intracellular cell death signalling pathways have been targeted by CTX. Cytotoxin triggers Ca2+ influx and activation of the Ca2+/PP2A/AMPK pathway. This causes mitochondrial fragmentation. Furthermore, the internalised CTX following membrane permeabilisation could also co-localise at mitochondria to stimulate intrinsic mitochondrial-mediated apoptosis. Cytochrome c is then released following deprivation of mitochondrial membrane integrity and bind to APAF 1, which then recruits caspase-9 to form an apoptosome. The apoptosome activates the executioner caspase-3 for intrinsic apoptosis. Apoptosis is also associated with upregulation of proapoptotic proteins and inactivation of EFGR, Pl3K/Akt, and JAK/STAT3 pathways. In addition, CTX also induces extrinsic apoptosis involving Fas receptors. In addition, intracellular accumulation of Ca2+ activates NOX4 expression, a major contributor to oxidative stress which triggers p38 MAPK/cJUN/ATF-2 apoptosis pathways. Cell cycle arrest is a downstream cytotoxic effect of CTX. On the other hand, lysosomal-associated necrosis has also been reported for CTX-induced cell death, attributed to highly elevated cathepsin B following lysosomal membrane permeabilisation. Besides necrosis, CTX also induces caspase-independent, regulated necroptosis involving activation of TNFR1-RIPK signalling cascades, which is also associated with upregulation of antiapoptotic proteins such as HSP90AA1, HSP90AB1 and PPIA.
